Ortholog: very-long-chain ceramide synthase / ultra-long-chain ceramide synthase
KEGG ortholog K24622
Symbol: CERS3, LASS3
EC: 2.3.1.297, 2.3.1.298

## Reactions catalysed
* Acyl-CoA + Sphingosine <=> CoA + N-Acylsphingosine (R01496)
* Acyl-CoA + Sphinganine <=> CoA + Dihydroceramide (R06517)

## Pathways
* Sphingolipid metabolism (map00600)
* Metabolic pathways (map01100)
* Sphingolipid signaling pathway (map04071)
* Cornified envelope formation (map04382)

## Modules
* Ceramide biosynthesis (M00094)
* Sphingosine biosynthesis (M00099)

## Diseases
* Autosomal recessive congenital ichthyosis (H00734)

## Functional classification
* Enzymes > 2. Transferases > 2.3  Acyltransferases > 2.3.1  Transferring groups other than aminoacyl groups > 2.3.1.297  very-long-chain ceramide synthase
* Enzymes > 2. Transferases > 2.3  Acyltransferases > 2.3.1  Transferring groups other than aminoacyl groups > 2.3.1.298  ultra-long-chain ceramide synthase

## Genes in model organisms
* Homo sapiens (human): CERS3
* Mus musculus (house mouse): Cers3
* Rattus norvegicus (rat): Cers3
* Danio rerio (zebrafish): cers3b, cers3a

## Cross-references
* GO: 0050291

## References
* Mizutani Y et al. LASS3 (longevity assurance homologue 3) is a mainly testis-specific (dihydro)ceramide synthase with relatively broad substrate specificity. Biochem J 398:531-8 (2006) doi:10.1042/BJ20060379
